Organism: Candida glabrata (strain ATCC 2001 / BCRC 20586 / JCM 3761 / NBRC 0622 / NRRL Y-65 / CBS 138) (Yeast) (Nakaseomyces glabratus)

Sub-pathway: alpha-D-mannose 1-phosphate from D-fructose 6-phosphate
Step 1 of 2: Mannose-6-phosphate isomerase, gene PMI1 (CAGL0J02244g), UniProt Q76IQ2, EC 5.3.1.8
  D-mannose 6-phosphate = D-fructose 6-phosphate [RHEA:12356]
  Cofactors: Zn(2+)
  Location: Cytoplasm

Sub-pathway: GDP-alpha-D-mannose from alpha-D-mannose 1-phosphate (GTP route)
Step 1 of 1: Mannose-1-phosphate guanyltransferase 1, gene MPG1 (CAGL0D01034g), UniProt Q9Y725, EC 2.7.7.13
  alpha-D-mannose 1-phosphate + GTP + H(+) = GDP-alpha-D-mannose + diphosphate [RHEA:15229] PMID:10913825
  Location: Cytoplasm
  Function: Involved in cell wall synthesis where it is required for glycosylation. Involved in cell cycle progression through cell-size checkpoint (By similarity).
Step 1 of 1: Mannose-1-phosphate guanyltransferase 2, gene MPG1 (CAGL0H04983g), UniProt Q6FRY2, EC 2.7.7.13
  alpha-D-mannose 1-phosphate + GTP + H(+) = GDP-alpha-D-mannose + diphosphate [RHEA:15229]
  Location: Cytoplasm

Pathway: GDP-alpha-D-mannose biosynthesis (nucleotide-sugar biosynthesis) in Candida glabrata (strain ATCC 2001 / BCRC 20586 / JCM 3761 / NBRC 0622 / NRRL Y-65 / CBS 138) (Yeast) (Nakaseomyces glabratus).
